MNXR178725: TRANS-RXNAVI-26433.ce.brachyexp.CPD-10683_CPD-10683

Reaction: beta-D-fructofuranosyl alpha-D-mannopyranoside 6(F)-phosphate [side 1] = beta-D-fructofuranosyl alpha-D-mannopyranoside 6(F)-phosphate [side 2]
Mass and charge balanced. Transport between compartments.
Compounds:
- beta-D-fructofuranosyl alpha-D-mannopyranoside 6(F)-phosphate (MNXM1914; chebi:58870), C12H21O14P, charge -2, SMILES O=P([O-])([O-])OC[C@H]1O[C@@](CO)(O[C@H]2O[C@H](CO)[C@@H](O)[C@H](O)[C@@H]2O)[C@@H](O)[C@@H]1O

The same reaction in each source database:
- ModelSEED rxn29389 (TRANS-RXNAVI-26433.ce.brachyexp.CPD-10683_CPD-10683): Mannosylfructose 6-phosphate [outside] = Mannosylfructose 6-phosphate [inside]
